C1c-C5a:*-*:C1a+C5a+O1a-C1a+C4a+O5a; C5a-C4a:S2a-*:C1c+O5a-C5a+O4a
KEGG reaction class RC00740 (atom-type changes at the reaction centre, the different atoms and the matched atoms)

Substrate-product pairs
- Methylglyoxal / (R)-S-Lactoylglutathione

Reactions
- (R)-S-Lactoylglutathione <=> Glutathione + Methylglyoxal (R02530)

Pathways
- Pyruvate metabolism (rn00620)
- Metabolic pathways (rn01100)

Orthologs
- lactoylglutathione lyase [EC:4.4.1.5] (K01759)
